GJB5
Organism: Homo sapiens
Protein name: Gap junction beta-5 protein

Receptors in cell-cell communication lists:
1. GJB5 (Gap junction beta-5 protein): listed by NeuronChatDB; Gap junction protein